# D-mannose-specific enzyme II complex
Organism: Escherichia coli K-12
Complex Portal accession: CPX-5968
Also called: D-mannose PTS permease complex; D-mannose permease complex; PTS system L-ascorbate-specific EII complex; IIMan/IIIMan complex; manXYZ complex

Involved in the transport of D-mannose across the cell membrane as part of the phosphoenolpyruvate:sugar phosphotransferase system (PTS). A phosphoryl group is transferred from hpr (P0AA04) to manX (IIA), from manX to manY (IIBC) and finally from manY onto the incoming sugar bound to membrane-embedded manY/manZ (IID). The mannose transporter has a broad substrate specificity, including glucose, mannose, fructose, glucosamine, N-acetylglucosamine, and N-acetylmannosamine, and it is the only transporter for mannose.

Properties: The bacterial phosphoenolpyruvate:sugar phosphotransferase system (PTS) couples a phosphorylation cascade to active sugar translocation across the membrane. The first two steps of the PTS involve autophosphorylation of enzyme I (EI, P08839) by phosphoenolpyruvate and subsequent phosphoryl transfer to a histidine phosphocarrier protein (hpr). The phosphoryl group is transferred from HPr to a sugar-specific permease complex. The EII complexes usually consist of three proteins or protein domains, IIA, IIB and IIC, The IIA and IIB proteins are cytoplasmic phosphoryl carrier proteins or protein domains while the membrane-embedded IIC proteins/domains catalyze sugar phosphorylation concomitantly with sugar uptake into the cytoplasm. The mannose family is the only PTS family whose members possess a IID protein, and its IIC and IID subunits have evolved in parallel and are unstable when expressed separately.2 The mannose family is also the only member among the PTS families in which the IIB constituent is phosphorylated on a histidine residue rather than a cysteine residue.

Gene Ontology: transmembrane transporter complex (GO:1902495); phosphoenolpyruvate-dependent sugar phosphotransferase system (GO:0009401); mannose transmembrane transport (GO:0015761); protein-N(PI)-phosphohistidine-mannose phosphotransferase system transporter activity (GO:0022870); pentose transmembrane transporter activity (GO:0015146)

Components:
1. manX (PTS system mannose-specific EIIAB component, UniProt P69797)
2. manY (PTS system mannose-specific EIIC component, UniProt P69801)
3. manZ (PTS system mannose-specific EIID component, UniProt P69805)

Ligands: D-mannose (CHEBI:4208); D-glucose (CHEBI:17634); D-fructose CHEBI:15824; Glucosine (CHEBI:5417); N-acetylglucosamine (CHEBI:59640); N-acetylmannosamine (CHEBI:62164)
EC: 2.7.1.191
Rhea reactions: RHEA:49232
PDB structures: 6k1h
EMDB maps: EMD-9906
Evidence: physical interaction evidence used in manual assertion (ECO:0000353); intact:EBI-906771
References: PMID 23985145, PMID 16339738, PMID 31209249